Compound: Chlorambucil
KEGG compound C06900

Properties
Formula: C14H19Cl2NO2
Exact mass: 303.0793
Mol weight: 304.21

Comment
Same as: D00266

Cross-references
CAS: 305-03-3
PubChem: 9117
PDB-CCD: CBL[PDBj]
NIKKAJI: J1.521K
